7-Hydroxybenzo[a]pyrene
KEGG compound C14558

Properties
* Formula: C20H12O
* Exact mass: 268.0888
* Mol weight: 268.3087

Cross-references
* CAS: 37994-82-4
* PubChem: 17395558
* ChEBI: 34482
* NIKKAJI: J2.778B
